Pathway: coenzyme A biosynthesis
Organism: Salmonella schwarzengrund (strain CVM19633)

Class: Cofactor biosynthesis

Sub-pathway: CoA from (R)-pantothenate
Step 1 of 5: Pantothenate kinase, gene coaA (SeSA_A4350), UniProt B4TQI6, EC 2.7.1.33
  (R)-pantothenate + ATP = (R)-4'-phosphopantothenate + ADP + H(+) [RHEA:16373]
  Location: Cytoplasm
  Evidence for the pathway: by sequence model
Step 4 of 5: Phosphopantetheine adenylyltransferase, gene coaD (SeSA_A3924), UniProt B4TZX6, EC 2.7.7.3
  (R)-4'-phosphopantetheine + ATP + H(+) = 3'-dephospho-CoA + diphosphate [RHEA:19801]
  Cofactors: Mg(2+)
  Location: Cytoplasm
  Function: Reversibly transfers an adenylyl group from ATP to 4'-phosphopantetheine, yielding dephospho-CoA (dPCoA) and pyrophosphate.
  Evidence for the pathway: by sequence model
